EC 3.4.21.1: chymotrypsin (BRENDA) (part 3 of 11)
Reaction: Preferential cleavage: Tyr-/-, Trp-/-, Phe-/-, Leu-/-

Substrates and products (continued):
- N-benzoyl-L-tyrosine-p-nitroanilide + H2O -> N-benzoyl-L-tyrosine + p-nitroaniline; Bos taurus, synthetic construct [Rajic 2001, Cai 2009]
- N-benzoyl-L-tyrosyl-ethyl ester + H2O -> ?; Bos taurus [Asgharzadeh 2019]
- N-benzoyl-Tyr p-nitroanilide + H2O -> N-benzoyl-Tyr + p-nitroaniline; Bos taurus, Gadus morhua [Asgeirsson 1991]
- N-benzyloxycarbonyl-L-Phe-Ala-Thr-Phe-(p-NO2)-5-amido-2-nitrobenzoic acid + H2O -> N-benzyloxycarbonyl-L-Phe-Ala-Thr-Phe-(p-NO2) + 5-amino-2-nitrobenzoic acid; Bos taurus [Wysocka 2008]
- N-benzyloxycarbonyl-L-Phe-Ala-Thr-Tyr-5-amido-2-nitrobenzoic acid + H2O -> N-benzyloxycarbonyl-L-Phe-Ala-Thr-Tyr + 5-amino-2-nitrobenzoic acid; Bos taurus [Wysocka 2008]
- N-glutamyl-L-phenylalanine p-nitroanilide + H2O -> p-nitroaniline + N-glutamyl-L-phenylalanine; Bos taurus [Abuin 2005]
- N-glutaryl-L-Phe-p-nitroanilide + H2O -> N-glutaryl-L-Phe + p-nitroaniline; Bos taurus [Spreti 2001]
- N-glutaryl-L-phenylalanine-4-nitroanilide + H2O -> N-glutaryl-L-phenylalanine + 4-nitroaniline; Bos taurus [De Matteis 2016]
- N-glutaryl-L-phenylalanine-p-nitroanilide + H2O -> N-glutaryl-L-phenylalanine + p-nitroaniline; Bos taurus [Abuin 2007]
- N-succinyl-Ala-Ala-Ala p-nitroanilide + H2O -> N-succinyl-Ala-Ala-Ala + p-nitroaniline; Bos taurus [Zelazko 2008]
- N-succinyl-Ala-Ala-Ala-p-nitroanilide + H2O -> N-succinyl-Ala-Ala-Ala + p-nitroaniline; Struthio camelus [Zelazko 2008]
- N-succinyl-Ala-Ala-Phe-7-amido-4-methylcoumarin + H2O -> N-succinyl-Ala-Ala-Phe + 7-amino-4-methylcoumarin; Bos taurus, Tenebrio molitor, Diatraea saccharalis, Periplaneta americana, Spodoptera frugiperda [Lopes 2009a]
- N-succinyl-Ala-Ala-Pro-Arg-p-nitroanilide + H2O -> N-succinyl-Ala-Ala-Pro-Arg + p-nitroaniline (very low activity); Bos taurus [Wesolowska 2001]
- N-succinyl-Ala-Ala-Pro-Leu-4-nitroanilide + H2O -> N-succinyl-Ala-Ala-Pro-Leu + 4-nitroaniline; Musca domestica [Tamaki 2012]
- N-succinyl-Ala-Ala-Pro-Leu-p-nitroanilide + H2O -> N-succinyl-Ala-Ala-Pro-Leu + p-nitroaniline; Bos taurus [Wesolowska 2001]
- N-succinyl-Ala-Ala-Pro-Lys-7-amido-4-methylcoumarin + H2O -> N-succinyl-Ala-Ala-Pro-Lys + 7-amino-4-methylcoumarin; Rattus norvegicus [Jelinek 2008]
- N-succinyl-Ala-Ala-Pro-Lys-p-nitroanilide + H2O -> N-succinyl-Ala-Ala-Pro-Lys + p-nitroaniline (extremly low activity); Bos taurus [Wesolowska 2001]
- N-succinyl-Ala-Ala-Pro-Met-p-nitroanilide + H2O -> N-succinyl-Ala-Ala-Pro-Met + p-nitroaniline; Bos taurus [Wesolowska 2001]
- N-succinyl-Ala-Ala-Pro-Nle-p-nitroanilide + H2O -> N-succinyl-Ala-Ala-Pro-Nle + p-nitroaniline; Bos taurus [Wesolowska 2001]
- N-succinyl-Ala-Ala-Pro-Nva-p-nitroanilide + H2O -> N-succinyl-Ala-Ala-Pro-Nva + p-nitroaniline; Bos taurus [Wesolowska 2001]
- N-succinyl-Ala-Ala-Pro-Phe p-nitroanilide + H2O -> N-succinyl-Ala-Ala-Pro-Phe + 4-nitroaniline; Manduca sexta [Peterson 1995]
- N-succinyl-Ala-Ala-Pro-Phe-4-nitroanilide + H2O -> N-succinyl-Ala-Ala-Pro-Phe + 4-nitroaniline; Musca domestica [Tamaki 2012]
- N-succinyl-Ala-Ala-Pro-Phe-4-nitroanilide + H2O -> N-succinyl-Ala-Ala-Pro-Phe + p-nitroaniline; Bos taurus [Rodriguez-Martinez 2009]
- N-succinyl-Ala-Ala-Pro-Phe-7-amido-4-methylcoumarin + H2O -> N-succinyl-Ala-Ala-Pro-Phe + 7-amino-4-methylcoumarin; Musca domestica [Tamaki 2012]
- N-succinyl-Ala-Ala-Pro-Phe-7-amido-4-methylcoumarin + H2O -> N-succinyl-Ala-Ala-Pro-Phe + 7-amino-4-methylcoumarin (preferred substrate); Rattus norvegicus [Jelinek 2008]
- N-succinyl-Ala-Ala-Pro-Phe-p-nitroanilide + H2O -> N-succinyl-Ala-Ala-Pro-Phe + 4-nitroaniline; Bos taurus, Tenebrio molitor, Diatraea saccharalis, Periplaneta americana, Spodoptera frugiperda [Lopes 2009a]
- N-succinyl-Ala-Ala-Pro-Phe-p-nitroanilide + H2O -> N-succinyl-Ala-Ala-Pro-Phe + p-nitroaniline; Bos taurus [Wesolowska 2001, Kiczak 2001, Pochet 2000, Han 2004, Chopin 2000, Ghani 2001, Komada 2002, Spink 2007b]
- N-succinyl-Ala-Ala-Pro-Phe-p-nitroanilide + H2O -> N-succinyl-Ala-Ala-Pro-Phe + p-nitroaniline (SucAAPFpNA); Bos taurus, Struthio camelus [Zelazko 2008]
- N-succinyl-Ala-Phe-Ala + H2O -> N-succinyl-Ala-Phe + alanine; Bos taurus [Case 2003]
- N-succinyl-Ala-Phe-p-nitroanilide + H2O -> N-succinyl-Ala-Phe + p-nitroaniline; Bos taurus [Case 2003]
- N-succinyl-Ala-Pro-Phe-p-nitroanilide + H2O -> N-succinyl-Ala-Pro-Phe + p-nitroaniline; Bos taurus [Moulin 2007]
- N-succinyl-Gly-Gly-4-nitroanilide + H2O -> N-succinyl-Gly-Gly + 4-nitroaniline; Bos taurus [Mazur-Marzec 2018]
- N-succinyl-L-Ala-Ala-Phe-p-nitroanilide + H2O -> N-succinyl-L-Ala-Ala-Phe + p-nitroaniline; Bos taurus [Spreti 2008]
- N-succinyl-L-Ala-Ala-Pro-p-nitroanilide + H2O -> N-succinyl-L-Ala-Ala-Pro + p-nitroaniline; Sardinops sagax [Castillo-Yanez 2006]
- N-succinyl-L-Ala-Ala-Pro-Phe-p-nitroanilide + H2O -> N-succinyl-L-Ala-Ala-Pro-Phe + p-nitroaniline; Bos taurus [Spreti 2008]
- N-succinyl-L-alanyl-L-alanyl-L-prolyl-L-phenylalanine p-nitroanilide + H2O -> p-nitroaniline + N-succinyl-L-alanyl-L-alanyl-L-prolyl-L-phenylalanine; Daphnia magna [von Elert 2004]
- N-succinyl-L-alanyl-L-alanyl-L-prolyl-L-phenylalanine-p-nitroanilide + H2O -> p-nitroaniline + N-succinyl-L-alanyl-L-alanyl-L-prolyl-L-phenylalanine; Homo sapiens [Nemoda 2006]
- N-succinyl-L-Phe-p-nitroanilide + H2O -> N-succinyl-L-Phe + p-nitroaniline; Lucilia cuprina, Bos taurus [Casu 1994, Abell 2001, Spreti 2008]
- N-succinyl-L-phenylalanine p-nitroanilide + H2O -> N-succinyl-L-phenylalanine + p-nitroaniline; Bos taurus [Thompson 2006]
- N-succinyl-L-phenylalanine-4-nitroanilide + H2O -> N-succinyl-L-phenylalanine + 4-nitroaniline; Bos taurus [Cunha 2014]
- N-succinyl-L-phenylalanine-p-nitroanilide + H2O -> N-succinyl-L-phenylalanine + p-nitroaniline; Bos taurus [You 2006, Marasini 2017]
- N-succinyl-Leu-Leu-Val-Tyr-7-amido-4-methylcoumarin + H2O -> N-succinyl-Leu-Leu-Val-Tyr + 7-amino-4-methylcoumarin; Musca domestica [Tamaki 2012]
- N-succinyl-Leu-Tyr-7-amido-4-methylcoumarin + H2O -> N-succinyl-Leu-Tyr + 7-amino-4-methylcoumarin; Bos taurus, Tenebrio molitor, Diatraea saccharalis, Periplaneta americana, Spodoptera frugiperda [Lopes 2009a]
- N-succinyl-Phe-7-amido-4-methylcoumarin + H2O -> N-succinyl-Phe + 7-amino-4-methylcoumarin; Bos taurus, Tenebrio molitor, Diatraea saccharalis, Periplaneta americana, Spodoptera frugiperda [Lopes 2009a]
- N-succinyl-Phe-p-nitroanilide + H2O -> p-nitroaniline + N-succinyl-Phe; Bos taurus [Hengge 2004]
- Nalpha-benzyloxycarbonyl-L-Ala p-nitrophenyl ester + H2O -> Nalpha-benzyloxycarbonyl-L-Ala + p-nitrophenol; Bos taurus [Ascenzi 1982, Cutruzzola 1993]
- Nalpha-benzyloxycarbonyl-L-Leu p-nitrophenyl ester + H2O -> Nalpha-benzyloxycarbonyl-L-Leu + p-nitrophenol; Bos taurus [Cutruzzola 1993]
- Nalpha-benzyloxycarbonyl-L-Lys p-nitrophenyl ester + H2O -> Nalpha-benzyloxycarbonyl-L-Lys + p-nitrophenol; Bos taurus [Ascenzi 1982, Cutruzzola 1993]
- Nalpha-benzyloxycarbonyl-L-Tyr p-nitrophenyl ester + H2O -> Nalpha-benzyloxycarbonyl-L-Tyr + p-nitrophenol; Bos taurus [Ascenzi 1982, Cutruzzola 1993]
- Nalpha-tosyl-L-Tyr benzyl ester + H2O -> Nalpha-tosyl-L-Tyr + phenol; Bos taurus [Ascenzi 1982]
- native collagen + H2O -> ?; Penaeus californiensis [Navarrete-del-Toro 2015]
- p-nitrophenyl acetate + H2O -> p-nitrophenol + acetate; Bos taurus [Celej 2004]
- SPPNA + H2O -> ? (specific substrate for chymotrypsin); Silurus glanis [Ulitina 2005]
- Suc-Ala-Ala-Pro-Phe-4-nitroanilide + H2O -> Suc-Ala-Ala-Pro-Phe + 4-nitroaniline; Pterygoplichthys disjunctivus [Villalba-Villalba 2013]
- succinimidyl-Ala-Ala-Pro-Phe-p-nitroanilide + H2O -> succinimidyl-Ala-Ala-Pro-Phe + p-nitroaniline; Bos taurus [O'Malley 2001]
- succinyl-Ala-Ala-Pro-Leu-p-nitroanilide + H2O -> succinyl-Ala-Ala-Pro-Leu + p-nitroaniline (42% of activity with succinyl-Ala-Ala-Pro-Phe-p-nitroanilide); Metarhizium anisopliae [Screen 2000]
- succinyl-Ala-Ala-Pro-Met-p-nitroanilide + H2O -> succinyl-Ala-Ala-Pro-Met + p-nitroaniline (66% of activity with succinyl-Ala-Ala-Pro-Phe-p-nitroanilide); Metarhizium anisopliae [Screen 2000]
- succinyl-Ala-Ala-Pro-Phe-4-nitroanilide + H2O -> succinyl-Ala-Ala-Pro-Phe + 4-nitroaniline; Dosidicus gigas [Marquez-Rios 2016]
- succinyl-Ala-Ala-Pro-Phe-7-amido-4-methylcoumarin + H2O -> succinyl-Ala-Ala-Pro-Phe + 7-amino-4-methylcoumarin; Rattus norvegicus, Bos taurus [Bodi 2001, Pietrusewicz 2009]
- succinyl-Ala-Ala-Pro-Phe-p-nitroanilide + H2O -> ? (57 microM, pH 7.8); Homo sapiens [Fricker 2008]
- succinyl-Ala-Ala-Pro-Phe-p-nitroanilide + H2O -> succinyl-Ala-Ala-Pro-Phe + p-nitroaniline; Bos taurus, Metarhizium anisopliae, Sardinops caeruleus [Djurdjevic-Pahl 2002, Screen 2000, Castillo-Yanez 2009]
- succinyl-Ala-Ala-Pro-Tyr-7-amido-4-methylcoumarin + H2O -> succinyl-Ala-Ala-Pro-Tyr + 7-amino-4-methylcoumarin; Rattus norvegicus [Bodi 2001]
- succinyl-Gly-Gly-p-nitroanilide + H2O -> succinyl-Gly-Gly + p-nitroaniline; synthetic construct [Gesner-Apter 2009]
- succinyl-L-Ala-Ala-Pro-L-Phe-4-nitroanilide + H2O -> succinyl-L-Ala-Ala-Pro-L-Phe + 4-nitroaniline; Panulirus interruptus [Bibo-Verdugo 2015]
- succinyl-L-Ala-L-Ala-L-Pro-L-Leu-4-nitroanilide + H2O -> succinyl-L-Ala-L-Ala-L-Pro-L-Leu + 4-nitroaniline; Sepia officinalis [Balti 2012]
- succinyl-L-Ala-L-Ala-L-Pro-L-Phe-4-nitroanilide + H2O -> succinyl-L-Ala-L-Ala-L-Pro-L-Phe + 4-nitroaniline; Sepia officinalis, Penaeus californiensis [Balti 2012, Navarrete-del-Toro 2015]
- succinyl-L-Ala-L-Ala-L-Pro-L-Phe-p-nitroanilide + H2O -> succinyl-L-Ala-L-Ala-L-Pro-L-Phe + p-nitroaniline; Bos taurus [Castillo-Yanez 2009]
- succinyl-Leu-Leu-Val-Tyr-7-amido-4-methylcoumarin + H2O -> succinyl-Leu-Leu-Val-Tyr + 7-amino-4-methylcoumarin; Homo sapiens, Bos taurus [Nakamura 2009, Yang 2009]
- succinyl-Leu-Leu-Val-Tyr-7-amido-4-methylcoumarin + H2O -> succinyl-Leu-Leu-Val-Tyr + 7-amino-4-methylcoumarin (chymotrypsin A shows much lower catalytic efficiency to the substrate than chymotrypsin B); Carassius auratus [Yang 2009]
- Z-Phe-Arg-Thr-Tyr-NH-(3-carbamoyl-4-nitrophenol) + H2O -> Z-Phe-Arg-Thr-Tyr + 5-amino-2-nitrobenzamide; Bos taurus [Lesner 2009]

Metals and ions:
- Ca2+ (5 mM, 1.5fold increase in activity, destabilizes the enzyme-pancreatic trypsin inhibitor complex formation); Bos taurus [Fioretti 1994]
- Ca2+ (5 mM, 110% of initial activity); Sepia officinalis [Balti 2012]
- Ca2+ (both chymotrypsin A and B are slightly activated at concentrations of 1 and 5 mM. At room temperature, at 5 mM concentration, 115% and 103% relative activity for chymotrypsin A and B, respectively); Carassius auratus [Yang 2009]
- Ca2+ (proteolytic activity is 1.5fold enhanced in the presence of 10 mM Ca2+); Thermotoga maritima [Hicks 1998]
- Ca2+ (required for catalysis); Bos taurus, synthetic construct [Dutta 2009, Gesner-Apter 2009]
- Cd2+ (CdCl2 binds to the enzyme mainly via electrostatic forces with binding sites, leading to the increase of alpha-helix and the decrease of beta-sheet. The interaction between CdCl2 and alpha-ChT loosens the protein skeleton and increases the molecular volume of the enzyme. CdCl2 first binds to the interface of the enzyme and then interacts with the key residues His57 or Asp102 or both in the active sites, leading to the activity inhibition of the enzyme under the exposure of high CdCl2 concentrations); Bos taurus [Wang 2019]
- Co2+ (5 mM, 120% of initial activity); Sepia officinalis [Balti 2012]
- Co2+ (proteolytic activity is 1.4fold enhanced in the presence of 10 mM Co2+); Thermotoga maritima [Hicks 1998]
- Mg2+ (5 mM, 117% of initial activity); Sepia officinalis [Balti 2012]
- Mg2+ (both chymotrypsin A and B are slightly activated at concentrations of 1 and 5 mM. At room temperature, at 5 mM concentration, 111% and 110% relative activity for chymotrypsin A and B, respectively); Carassius auratus [Yang 2009]

Activators (+):
- 15 min UV-A radiation reactivates 1-(2-nitrophenyl)ethanol coated enzyme; Bos taurus [Thompson 2006]
- during purification, both chymotrypsin A and B are fully activated when extracted; Carassius auratus [Yang 2009]
- not affected by putrescine or spermidine; Bos taurus [Rezaei-Ghaleh 2007]
- precipitation of alpha-chymotrypsin in the simultaneous presence of ammonium sulfate and tert-butanol, i.e. three phase partitioning, results in preparations which show self aggregation of the enzyme molecules. The aggregates have irregular shapes and have about 3fold higher catalytic activity than the native enzyme. Results indicate that hydrophobic interactions were the driving force behind this aggregation; Bos taurus [Rather 2012]
- 1,2-propanediol (residual activity of bovine pancreatic alpha-chymotrypsin is studied in water/1,2-propanediol mixtures in the entire range of water content at 25°C. The degree of stabilization/ destabilization of alpha-chymotrypsin depends strongly on the water content in organic solvent. At high water content, the residual activity values are higher than 100%. At low water content, the residual catalytic activity is about 90-95%, compared with that observed after incubation in pure water); Bos taurus [Komissarov 2017]
- 1,8-bis(tributylammonium)octane dibromide (provokes superactivation and stabilization effects in a way similar to cetyltributytetrabutylammonium bromide, but at lower concentration); Bos taurus [De Matteis 2016]
- benzyldodecyldimethylammonium bromide (increases activity instantaneously, but a deactivates the enzyme, faster than in pure buffer); Bos taurus [De Matteis 2016]
- benzyltributylammonium bromide (increases activity instantaneously, but a deactivates the enzyme, faster than in pure buffer); Bos taurus [De Matteis 2016]
- benzyltrimethylammonium bromide (increases activity instantaneously, but a deactivates the enzyme, faster than in pure buffer); Bos taurus [De Matteis 2016]
- cetyltributylammonium bromide (promotes activity); Bos taurus [Spreti 2008]
- cetyltributylammonium bromide (provokes a superactivation of alpha-chymotrypsin in aqueous solution); Bos taurus [De Matteis 2016]
- dodecyltrimethylammonium bromide (2-20 mM); Bos taurus [Abuin 2005]
- dodecyltrimethylammonium bromide (in comparison to buffer the catalytic activity of the enzyme is enhanced 5fold in premicellar dodecyltrimethylammonium bromide solutions. Negligible changes are observed in cetyltrimethylammonium bromide and octadecyltrimethylammonium bromide); Bos taurus [Patra 2017]
- hexadecyltrimethylammonium bromide (2-60 mM, aqueous micelles of the cationic polymeric surfactant hexadecyltrimethylammonium bromide); Bos taurus [Celej 2004]
- L-Met; Bos taurus [Asgharzadeh 2019]
- p-octyloxybenzyltributylammonium bromide (maximal activation at 5 mM, inhibition at extended incubation); Bos taurus [Spreti 2001]
- selenium nanoparticles (immobilization of the enzyme on selenium nanoparticles increases the proteolytic activity of the enzyme, making it possible to efficiently operate at suboptimal pH values (in an alkaline medium)); Bos taurus [Plyushchenko 2018]
- silica (the activity of alpha-chymotrypsin is enhanced upon adsorption on silica particles. Pressure increases the activity of adsorbed alpha-chymotrypsin further); Bos taurus [Schuabb 2016]
- spermine; Bos taurus [Farhadian 2017]
- tetrabutylammonium bromide (400 mM, approx. 4fold activation); Bos taurus [Spreti 2001]
- tetrabutylammonium bromide (promotes activity); Bos taurus [Spreti 2008]
- tetrabutylammonium bromide (provokes a superactivation of alpha-chymotrypsin in aqueous solution); Bos taurus [De Matteis 2016]
- tetrapentylammonium bromide; Bos taurus [Spreti 2001]
- Trypsin; Homo sapiens [Nemoda 2006]

Inhibitors (-):
- E-64 and pepstatin A have no effect on enzyme activity; Panulirus interruptus [Bibo-Verdugo 2015]
- affinity of Chtr1 to inhibitors containing Arg at P1 position. N-alpha-tosyl-L-lysine chloromethyl ketone (TLCK), Chtr1 in 0.1 M Tris-HCl, pH 7.8: no inhibition; Struthio camelus [Zelazko 2008]
- at 25°C, pH 8.0, in 50 mM Tris-HCl buffer and 10 mM CaCl2, is not inhibited by benzamidine and EDTA; Bos taurus [Castillo-Yanez 2009]
- boron peptides selectively inhibit the chymotrypsin-like activity (beta5) of 20S proteasome; Homo sapiens [Nakamura 2009]
- chymotrypsin inhibitory activity of protease inhibitor extract of chickpea resistant cultivar treated with salicylic acid and spermine, respectively, is increased by 92 UI/microg protein (52% over control), 72 UI/microg protein (38% over control) in roots and 79 UI/microg protein (63% over control), 66 UI/microg protein (57% over control) in shoots compared with their respective controls, whereas protease inhibitor extract of susceptible cultivar roots and shoots show 20-30% increase in chymotrypsin inhibitory activity over their respective controls; Bos taurus [Raju 2009]
- efficient binding and inhibition of ChT by a self-assembled DNA quadruplex with protein recognition fragments appended on the 5'-ends of the assembled G-quartet: quadruplex containing two anionic residues in each loop (GDGD) displays the highest inhibition potency for ChT, exhibits slow binding inhibition. Quadruplex containing one anionic and one hydrophobic residue (GDGY) strongly inhibits ChT activity, exhibits slow binding inhibition. Quadruplex without tethered loops or containing a peptide loop tethered to a single strand of a sequence that is incapable of forming self-assembled structures, are weak inhibitors; synthetic construct [Cai 2009]
- inhibitory activity of the urea compounds synthesized depends upon the position of the methyl group at the phenyl ring and the presence of substituents at the nitrogen of the urea bridge. The inhibitory trend suggests that alpha-chymotrypsin inhibitory activity declines with ortho, meta, para substitution order; Bos taurus [Perveen 2014]
- lowest inhibition concentrations of chymotrypsin for glyceric acid at position 7, while 3-sulfoglyceric acid derivatives are less potent and disulfoglyceric acid derivatives exert much higher IC50's; synthetic construct [Gesner-Apter 2009]
- no inhibition by N-p-tosyl-lysine chloroketone and 4-(amidinopheyl)methanesulfonyl fluoride; Daphnia magna [von Elert 2004]
- not inhibited by 0.25 mg/ml EDTA or 2 mg/ml benzamidine; Sardinops sagax [Castillo-Yanez 2006]
- not inhibited by 4',6-diamidino-2-phenylindole; Bos taurus [Banerjee 2008a]
- not inhibited by benzamide and L-1-chloro-3-(4-tosylamido)-7-amino-2-heptanone; Rattus norvegicus [Miao 2008]
- novel synthesized enediyne-amino acid conjugates effectively target chymotrypsin inhibiting its proteolytic activity. Mode of inhibition is mostly competitive or of a mixed type depending on the nature of the inhibitor; Bos taurus [Dutta 2009]
- overview about structure-activity relationships for all Ahp-containing depsipeptides with inhibitory activity against trypsin or chymotrypsin; Homo sapiens [Linington 2008]
- protease inhibitor does not exert any inhibitory effect on hepatoma (Hep G2) and breast cancer (MCF 7) cells or antifungal action toward Botrytis cinerea, Fusarium oxysporum and Mycosphaerella arachidicola; Bos taurus [Cheung 2009]
- substitution of the phosphonate diphenyl ester rings by a variety of different substituents at different positions does not significantly improve inhibitory activity; Bos taurus [Pietrusewicz 2009]
- (Cbz-alanyl)aminomethyl boronic acid (inhibition decreases in the presence of arabinogalactan); Bos taurus [Smoum 2003]
- (Cbz-phenylalanyl)aminomethyl boronic acid (inhibition decreases in the presence of arabinogalctan); Bos taurus [Smoum 2003]
- (methanethiolato)[2,2'-(thio-kappaS)bis[ethanethiolato-kappaS]] oxorhenium (V); Homo sapiens [Fricker 2008]
- (p-methoxyphenylthiolato-S)[2,6-bis[(mercapto-kappaS)methyl]pyridine-kappaN] oxorhenium(V); Homo sapiens [Fricker 2008]
- (S)-(1-benzyl-2-thiolethyl)-carbamic acid benzyl ester (inhibition of alpha-chymotrypsin in the presence of Zn2+); Bos taurus [Han 2004]

References:
[Ascenzi 1982] Ascenzi, P.; Menegatti, E.; Guarneri, M.; Bortolotti, F.; Antonini, E. Catalytic properties of serine proteases. 2. Comparison between human urinary kallikrein and human urokinase, bovine beta-trypsin, bovine thrombin, and bovine alpha-chymotrypsin (1982), Biochemistry, 21, 2483-2490.
[Asgeirsson 1991] Asgeirsson, B.; Bjarnason, J.B. Structural and kinetic properties of chymotrypsin from atlantic cod (Gadus morhua). Comparison with bovine chymotrypsin (1991), Comp. Biochem. Physiol. B, 99B, 327-335.
[Casu 1994] Casu, R.E.; Pearson, R.D.; Jarmey, J.M.; Cadogan, L.C.; Riding, G.A.; Tellam, R.L. Excretory/secretory chymotrypsin from Lucilia cuprina: purification, enzymatic specificity and amino acid sequence deduced from mRNA (1994), Insect Mol. Biol., 3, 201-211.
[Cutruzzola 1993] Cutruzzola, F.; Ascenzi, P.; Barra, D.; Bolognesi, M.; Menegatti, E.; Sarti, P.; Schnebli, H.P.; Tomova, S.; Amiconi, G. Selective oxidation of Met-192 in bovine alpha-chymotrypsin. Effect on catalytic and inhibitor binding properties (1993), Biochim. Biophys. Acta, 1161, 201-208.
[Peterson 1995] Peterson, A.M.; Fernando, G.J.P.; Wells, M.A. Purification, characterization and cDNA sequence of an alkaline chymotrypsin from the midgut of Manduca sexta (1995), Insect Biochem. Mol. Biol., 25, 765-774.
[Fioretti 1994] Fioretti, E.; Angeletti, M.; Lupidi, G.; Coletta, M. Heterotropic modulation of the protease-inhibitor-recognition process. Cations effect the binding properties of alpha-chymotrypsin (1994), Eur. J. Biochem., 225, 459-465.
[Djurdjevic-Pahl 2002] Djurdjevic-Pahl, A.; Hewage, C.; Malthouse, J.P. 13C-NMR study of the inhibition of delta-chymotrypsin by a tripeptide-glyoxal inhibitor (2002), Biochem. J., 362, 339-347.
[Case 2003] Case, A.; Huskey, W.P.; Stein, R.L. Enzymatic reaction of silent substrates: kinetic theory and application to the serine protease chymotrypsin (2003), Biochemistry, 42, 4727-4732.
[Wesolowska 2001] Wesolowska, O.; Krokoszynska, I.; Krowarsch, D.; Otlewski, J. Enhancement of chymotrypsin-inhibitor/substrate interactions by 3 M NaCl (2001), Biochim. Biophys. Acta, 1545, 78-85.
[Kiczak 2001] Kiczak, L.; Kasztura, M.; Koscielska-Kasprzak, K.; Dadlez, M.; Otlewski, J. Selection of potent chymotrypsin and elastase inhibitors from M13 phage library of basic pancreatic trypsin inhibitor (BPTI) (2001), Biochim. Biophys. Acta, 1550, 153-163.
[Smoum 2003] Smoum, R.; Rubinstein, A.; Srebnik, M. A study of the effect on nucleophilic hydrolytic activity of pancreatic elastase, trypsin, chymotrypsin, and leucine aminopeptidase by boronic acids in the presence of arabinogalactan: a subsequent study on the hydrolytic activity of chymotrypsin by boronic acids in the presence of mono-, di-, and trisaccharides (2003), Bioorg. Chem., 31, 464-474.
[Pochet 2000] Pochet, L.; Doucet, C.; Dive, G.; Wouters, J.; Masereel, B.; Reboud-Ravaux, M.; Pirotte, B. Coumarinic derivatives as mechanism-based inhibitors of alpha-chymotrypsin and human leukocyte elastase (2000), Bioorg. Med. Chem., 8, 1489-1501.
[Abell 2001] Abell, A.D.; Nabbs, B.K. Ring-deactivated hydroxymethylpyrroles as inhibitors of alpha-chymotrypsin (2001), Bioorg. Med. Chem., 9, 621-628.
[Han 2004] Han, M.S.; Oh, D.J.; Kim, D.H. Inhibition of alpha-chymotrypsin with thiol-bearing substrate analogues in the presence of zinc ion (2004), Bioorg. Med. Chem. Lett., 14, 701-705.
[Bodi 2001] Bodi, A.; Kaslik, G.; Venekei, I.; Graf, L. Structural determinants of the half-life and cleavage site preference in the autolytic inactivation of chymotrypsin (2001), Eur. J. Biochem., 268, 6238-6246.
[Spreti 2001] Spreti, N.; Di Profio, P.; Marte, L.; Bufali, S.; Brinchi, L.; Savelli, G. Activation and stabilization of alpha-chymotrypsin by cationic additives (2001), Eur. J. Biochem., 268, 6491-6497.
[Screen 2000] Screen, S.E.; St.Leger, R.J. Cloning, expression, and substrate specificity of a fungal chymotrypsin. Evidence for lateral gene transfer from an actinomycete bacterium (2000), J. Biol. Chem., 275, 6689-6694.
[O'Malley 2001] O'Malley, K.M.; Cooperman, B.S. Formation of the covalent chymotrypsin.antichymotrypsin complex involves no large-scale movement of the enzyme (2001), J. Biol. Chem., 276, 6631-6639.
[Chopin 2000] Chopin, V.; Stefano, G.; Salzet, M. Biochemical evidence of specific trypsin-chymotrypsin inhibitors in the rhynchobdellid leech, Theromyzon tessulatum (2000), J. Enzyme Inhib., 15, 367-379.
[Ghani 2001] Ghani, U.; Ng, K.K.; Atta ur, R.; Choudhary, M.I.; Ullah, N.; James, M.N. Crystal structure of gamma-chymotrypsin in complex with 7-hydroxycoumarin (2001), J. Mol. Biol., 314, 519-525.
[Komada 2002] Komada, A.; Yamauchi, Y.; Ikesue, K.; Fujita, T.; Nose, T.; Sakaguchi, K.; Shimohigashi, Y. Characteristic intra- and intermolecular interactions of dipeptide-chymotrypsin complex as specific structural essentials for enzyme inhibition (2002), Pept. Sci., 38, 179-182.
[Rajic 2001] Rajic, A.; Akihisa, T.; Ukiya, M.; Yasukawa, K.; Sandeman, R.M.; Chandler, D.S.; Polya, G.M. Inhibition of trypsin and chymotrypsin by anti-inflammatory triterpenoids from Compositae flowers (2001), Planta Med., 67, 599-604.
[Ulitina 2005] Ulitina, N.N.; Khablyuk, V.V.; Proskuryakov, M.T. Purification and properties of serine proteinases from European catfish Silurus glanis L. pancreas (2005), Appl. Biochem. Microbiol., 41, 139-144.
[Celej 2004] Celej, M.S.; Dandrea, M.G.; Campana, P.T.; Fidelio, G.D.; Bianconi, M.L. Superactivity and conformational changes on alpha-chymotrypsin upon interfacial binding to cationic micelles (2004), Biochem. J., 378, 1059-1066.
[Hengge 2004] Hengge, A.C.; Stein, R.L. Role of protein conformational mobility in enzyme catalysis: acylation of alpha-chymotrypsin by specific peptide substrates (2004), Biochemistry, 43, 742-747.
[von Elert 2004] von Elert, E.; Agrawal, M.K.; Gebauer, C.; Jaensch, H.; Bauer, U.; Zitt, A. Protease activity in gut of Daphnia magna: evidence for trypsin and chymotrypsin enzymes (2004), Comp. Biochem. Physiol. B Biochem. Mol. Biol., 137, 287-296.
[Nemoda 2006] Nemoda, Z.; Sahin-Toth, M. Chymotrypsin C (caldecrin) stimulates autoactivation of human cationic trypsinogen (2006), J. Biol. Chem., 281, 11879-11886.
[Abuin 2005] Abuin, E.; Lissi, E.; Duarte, R. Kinetics of N-glutaryl-L-phenylalanine p-nitroanilide hydrolysis catalyzed by alpha-chymotrypsin in aqueous solutions of dodecyltrimethylammonium bromide (2005), J. Colloid Interface Sci., 283, 539-543.
[Thompson 2006] Thompson, S.; Fawcett, M.C.; Pulman, L.B.; Self, C.H. A simple procedure for the photoregulation of chymotrypsin activity (2006), Photochem. Photobiol. Sci., 5, 326-330.
[Moulin 2007] Moulin, A.; Bell, J.H.; Pratt, R.F.; Ringe, D. Inhibition of chymotrypsin by a complex of ortho-vanadate and benzohydroxamic acid: structure of the inert complex and its mechanistic interpretation (2007), Biochemistry, 46, 5982-5990.
[You 2006] You, C.; Arvizo, R.R.; Rotello, V.M. Regulation of alpha-chymotrypsin activity on the surface of substrate-functionalized gold nanoparticles (2006), Chem. Commun. (Camb. ), 2006, 2905-2907.
[Castillo-Yanez 2006] Castillo-Yanez, F.J.; Pacheco-Aguilar, R.; Garcia-Carreno, F.L.; de los Angeles Navarrete-Del Toro, M.; Lopez, M.F. Purification and biochemical characterization of chymotrypsin from the viscera of Monterey sardine (Sardinops sagax caeruleus) (2006), Food Chem., 99, 252-259.
[Rezaei-Ghaleh 2007] Rezaei-Ghaleh, N.; Ebrahim-Habibi, A.; Moosavi-Movahedi, A.A.; Nemat-Gorgani, M. Effect of polyamines on the structure, thermal stability and 2,2,2-trifluoroethanol-induced aggregation of alpha-chymotrypsin (2007), Int. J. Biol. Macromol., 41, 597-604.
[Spink 2007b] Spink, E.; Cosgrove, S.; Rogers, L.; Hewage, C.; Malthouse, J.P. 13C and 1H NMR studies of ionizations and hydrogen bonding in chymotrypsin-glyoxal inhibitor complexes (2007), J. Biol. Chem., 282, 7852-7861.
[Miao 2008] Miao, Q.; Sun, Y.; Wei, T.; Zhao, X.; Zhao, K.; Yan, L.; Zhang, X.; Shu, H.; Yang, F. Chymotrypsin B cached in rat liver lysosomes and involved in apoptotic regulation through a mitochondrial pathway (2008), J. Biol. Chem., 283, 8218-8228.
[Abuin 2007] Abuin, E.; Lissi, E.; Calderon, C. Kinetics of N-glutaryl-L-phenylalanine p-nitroanilide hydrolysis catalyzed by alpha-chymotrypsin in aqueous solutions of alkyltrimethylammonium bromides (2007), J. Colloid Interface Sci., 308, 573-576.
[Spreti 2008] Spreti, N.; Mancini, M.V.; Germani, R.; Di Profio, P.; Savelli, G. Substrate effect on alpha-chymotrypsin activity in aqueous solutions of "big-head" ammonium salts (2008), J. Mol. Catal. B, 50, 1-6.
[Banerjee 2008a] Banerjee, D.; Srivastava, S.K.; Pal, S.K. Spectroscopic studies on ligand-enzyme interactions: complexation of alpha-chymotrypsin with 4,6-diamidino-2-phenylindole (DAPI) (2008), J. Phys. Chem. B, 112, 1828-1833.
[Jelinek 2008] Jelinek, B.; Katona, G.; Fodor, K.; Venekei, I.; Graf, L. The crystal structure of a trypsin-like mutant chymotrypsin: the role of position 226 in the activity and specificity of S189D chymotrypsin (2008), Protein J., 27, 79-87.
[Wysocka 2008] Wysocka, M.; Lesner, A.; Legowska, A.; Ja?kiewicz, A.; Miecznikowska, H.; Rolka, K. Designing of substrates and inhibitors of bovine alpha-chymotrypsin with synthetic phenylalanine analogues in position P(1) (2008), Protein Pept. Lett., 15, 260-264.
[Lopes 2009a] Lopes, A.R.; Sato, P.M.; Terra, W.R. Insect chymotrypsins: chloromethyl ketone inactivation and substrate specificity relative to possible coevolutional adaptation of insects and plants (2009), Arch. Insect Biochem. Physiol., 70, 188-203.
[Rodriguez-Martinez 2009] Rodriguez-Martinez, J.A.; Rivera-Rivera, I.; Sola, R.J.; Griebenow, K. Enzymatic activity and thermal stability of PEG-alpha-chymotrypsin conjugates (2009), Biotechnol. Lett., 31, 883-887.
[Zelazko 2008] Zelazko, M.; Chrzanowska, J.; Polanowski, A. Pancreatic proteolytic enzymes of ostrich purified on immobilized protein inhibitors. Characterization of a new form of chymotrypsin (Chtr1) (2008), Comp. Biochem. Physiol. B, 151, 102-109.
[Linington 2008] Linington, R.G.; Edwards, D.J.; Shuman, C.F.; McPhail, K.L.; Matainaho, T.; Gerwick, W.H. Symplocamide A, a potent cytotoxin and chymotrypsin inhibitor from the marine Cyanobacterium Symploca sp (2008), J. Nat. Prod., 71, 22-27.
[Cheung 2009] Cheung, A.H.; Wong, J.H.; Ng, T.B. Trypsin-chymotrypsin inhibitors from Vigna mungo seeds (2009), Protein Pept. Lett., 16, 277-284.
[Lesner 2009] Lesner, A.; Wysocka, M.; Solek, M.; Legowska, A.; Rolka, K. Low-molecular-weight aldehyde inhibitors of cathepsin g (2009), Protein Pept. Lett., 16, 408-410.
[Fricker 2008] Fricker, S.P.; Mosi, R.M.; Cameron, B.R.; Baird, I.; Zhu, Y.; Anastassov, V.; Cox, J.; Doyle, P.S.; Hansell, E.; Lau, G.; Langille, J.; Olsen, M.; Qin, L.; Skerlj, R.; Wong, R.S.; Santucci, Z.; McKerrow, J.H. Metal compounds for the treatment of parasitic diseases (2008), J. Inorg. Biochem., 102, 1839-1845.
[Nakamura 2009] Nakamura, H.; Watanabe, M.; Ban, H.S.; Nabeyama, W.; Asai, A. Synthesis and biological evaluation of boron peptide analogues of Belactosin C as proteasome inhibitors (2009), Bioorg. Med. Chem. Lett., 19, 3220-3224.
[Dutta 2009] Dutta, S.; Basak, A.; Dasgupta, S. Design and synthesis of enediyne-peptide conjugates and their inhibiting activity against chymotrypsin (2009), Bioorg. Med. Chem., 17, 3900-3908.
[Cai 2009] Cai, J.; Rosenzweig, B.; Hamilton, A. Inhibition of chymotrypsin by a self-assembled DNA quadruplex functionalized with cyclic peptide binding fragments (2009), Chemistry, 15, 328-332.
[Castillo-Yanez 2009] Castillo-Yanez, F.; Pacheco-Aguilar, R.; Lugo-Sanchez, M.; Garcia-Sanchez, G.; Quintero-Reyes, I. Biochemical characterization of an isoform of chymotrypsin from the viscera of Monterey sardine (Sardinops sagax caerulea), and comparison with bovine chymotrypsin (2009), Food Chem., 112, 634-639.
[Yang 2009] Yang, F.; Su, W.; Lu, B.; Wu, T.; Sun, L.; Hara, K.; Cao, M. Purification and characterization of chymotrypsins from the hepatopancreas of crucian carp (Carassius auratus) (2009), Food Chem., 116, 860-866.
[Pietrusewicz 2009] Pietrusewicz, E.; Sienczyk, M.; Oleksyszyn, J. Novel diphenyl esters of peptidyl alpha-aminoalkylphosphonates as inhibitors of chymotrypsin and subtilisin (2009), J. Enzyme Inhib. Med. Chem., 24, 1229-1236.
[Gesner-Apter 2009] Gesner-Apter, S.; Carmeli, S. Protease inhibitors from a water bloom of the cyanobacterium Microcystis aeruginosa (2009), J. Nat. Prod., 72, 1429-1436.
[Raju 2009] Raju, S.; Jayalakshmi, S.K.; Sreeramulu, K. Differential elicitation of proteases and protease inhibitors in two different genotypes of chickpea (Cicer arietinum) by salicylic acid and spermine (2009), J. Plant Physiol., 166, 1015-1022.
[Cunha 2014] Cunha, E.; Passos, M.L.; Pinto, P.C.; Saraiva, M.L. Improved activity of alpha-chymotrypsin in mixed micelles of cetyltrimethylammonium bromide (CTAB) and ionic liquids: a kinetic study resorting to sequential injection analysis (2014), Colloids Surf. B Biointerfaces, 118, 172-178.
[Villalba-Villalba 2013] Villalba-Villalba, A.G.; Ramirez-Suarez, J.C.; Pacheco-Aguilar, R.; Valenzuela-Soto, E.M.; Lugo-Sanchez, M.E.; Figueroa-Soto, C.G. Purification and characterization of chymotrypsin from viscera of vermiculated sailfin catfish, Pterygoplichthys disjunctivus, Weber, 1991 (2013), Fish Physiol. Biochem., 39, 121-130.
[Balti 2012] Balti, R.; Bougherra, F.; Bougatef, A.; Hayet, B.; Nedjar-Arroume, N.; Dhulster, P.; Guillochon, D.; Nasri, M. Chymotrypsin from the hepatopancreas of cuttlefish (Sepia officinalis) with high activity in the hydrolysis of long chain peptide substrates: Purification and biochemical characterisation (2012), Food Chem., 130, 475-484.
[Navarrete-del-Toro 2015] Navarrete-del-Toro, M.A.; Garcia-Carreno, F.L.; Hernandez-Cortes, P.; Molnar, T.; Graf, L. Biochemical characterisation of chymotrypsin from the midgut gland of yellowleg shrimp, Penaeus californiensis (2015), Food Chem., 173, 147-155.
[Tamaki 2012] Tamaki, F.K.; Padilha, M.H.; Pimentel, A.C.; Ribeiro, A.F.; Terra, W.R. Properties and secretory mechanism of Musca domestica digestive chymotrypsin and its relation with Drosophila melanogaster homologs (2012), Insect Biochem. Mol. Biol., 42, 482-490.
[Perveen 2014] Perveen, S.; Mustafa, S.; Latif, M.; Iqbal, L.; Usmani, T.; Khan, K.; Voelter, W. Unsymmetrical 1,3-disubstituted urea derivatives as alpha-chymotrypsin inhibitors (2014), Med. Chem. Res., 23, 3585-3592.
[Rather 2012] Rather, G.M.; Mukherjee, J.; Halling, P.J.; Gupta, M.N. Activation of alpha chymotrypsin by three phase partitioning is accompanied by aggregation (2012), PLoS ONE, 7, e49241.
[Hicks 1998] Hicks, P.; Rinker, K.; Baker, J.; Kelly, R. Homomultimeric protease in the hyperthermophilic bacterium Thermotoga maritima has structural and amino acid sequence homology to bacteriocins in mesophilic bacteria (1998), FEBS Lett., 440, 393-398 .
[Plyushchenko 2018] Plyushchenko, A.; Borovikova, L.; Pisarev, O. Proteolytic activity of chymotrypsin immobilized on selenium nanoparticles (2018), Appl. Biochem. Microbiol., 54, 375-378 .
[Marasini 2017] Marasini, B.P.; Rahim, F.; Perveen, S.; Karim, A.; Mohammed Khan, K.; Atta-Ur-Rahman, K.; Choudhary, M.I. Synthesis, structure-activity relationships studies of benzoxazinone derivatives as alpha-chymotrypsin inhibitors (2017), Bioorg. Chem., 70, 210-221 .
[Schuabb 2016] Schuabb, V.; Winter, R.; Czeslik, C. Improved activity of alpha-chymotrypsin on silica particles - A high-pressure stopped-flow study (2016), Biophys. Chem., 218, 1-6 .
[Marquez-Rios 2016] Marquez-Rios, E.; Cota-Arriola, O.; Villalba-Villalba, A.G.; Ezquerra-Brauer, J.M.; Ocano-Higuera, V.M.; Lopez-Corona, B.E.; Torres-Arreola, W. Chymotrypsin isolation from jumbo squid (Dosidicus gigas) hepatopancreas Partial characterization and effect on muscle collagen (2016), Food Sci. Biotechnol., 25, 1011-1016 .
[Asgharzadeh 2019] Asgharzadeh, S.; Shareghi, B.; Farhadian, S. Experimental and theoretical investigations on the interaction of L-methionine molecules with alpha-chymotrypsin in the aqueous solution using various methods (2019), Int. J. Biol. Macromol., 131, 548-556 .
[Wang 2019] Wang, J.; Zheng, X.; Wang, W.; Guo, H.; Liu, R.; Zong, W. A study on the interaction between cadmium and alpha-chymotrypsin and the underlying mechanisms (2019), J. Biochem. Mol. Toxicol., 33, e22248 .
[Farhadian 2017] Farhadian, S.; Shareghi, B.; Saboury, A.A. Exploring the thermal stability and activity of alpha-chymotrypsin in the presence of spermine (2017), J. Biomol. Struct. Dyn., 35, 435-448 .
[Patra 2017] Patra, A.; Samanta, N.; Das, D.K.; Mitra, R.K. Enhanced catalytic activity of alpha-chymotrypsin in cationic surfactant solutions the component specificity revisited (2017), J. Phys. Chem. B, 121, 1457-1465 .
[Bibo-Verdugo 2015] Bibo-Verdugo, B.; Rojo-Arreola, L.; Navarrete-del-Toro, M.A.; Garcia-Carreno, F. A chymotrypsin from the digestive tract of California Spiny Lobster, Panulirus interruptus purification and biochemical characterization (2015), Mar. Biotechnol., 17, 416-427 .
[Mazur-Marzec 2018] Mazur-Marzec, H.; Fidor, A.; Ceglowska, M.; Wieczerzak, E.; Kropidlowska, M.; Goua, M.; Macaskill, J.; Edwards, C. Cyanopeptolins with trypsin and chymotrypsin inhibitory activity from the cyanobacterium Nostoc edaphicum CCNP1411 (2018), Mar. Drugs, 16, E220 .
[Komissarov 2017] Komissarov, I.; Kuchierskaya, A.; Sirotkin, V. Residual activity of alpha-chymotrypsin in water-1,2-propanediol mixtures (2017), Organic Solvents: Properties Applications and Health Effects, 1, 73-91 .
[De Matteis 2016] De Matteis, L.; Di Renzo, F.; Germani, R.; Goracci, L.; Spreti, N.; Tiecco, M. alpha-Chymotrypsin superactivity in quaternary ammonium salt solution Kinetic and computational studies (2016), RSC Adv., 6, 46202-46211 .